MORN4: innate immunity interactions
Curated in InnateDB. Organism: Homo sapiens.

TRIM23 interacts with MORN4 (physical association). two hybrid, PMID 25416956